A human gene variant entry

## Variations
* mutations; OmimVar: 609845

## Drugs that target it
* Sacrosidase: D05782<US>

This variant is SI deficiency.
KEGG variant 6476v1, Homo sapiens
Type: 
Gene: SI  sucrase-isomaltase
